Regulated operon: yllB-ylxA-ftsL-pbpB
Species: Bacillus subtilis 168
Database: DBTBS 4.1

Genes
Genes Synonyms Direction Genome position Function COG ID
yllB
+ 1580121..1580552 COG2001S
ylxA yllC + 1580622..1581557 COG0275M
ftsL yllD + 1581597..1581950 COG4839D
pbpB
+ 1581947..1584097 COG0768M

Operon evidence: Genome analysis
Reference: Daniel RA, et al. (1996), Yanouri A, et al. (1993)

Promoters

No Data

Terminator

Terminator sequence Absolute position Position from stop codon Free energy [kcal/mol] Downstream of
TGATTAAAAAGAAAGCCGTCGTTATGCAGGCTTTCTTTTTTTATGCCTTC
          >>>>>>>>>>>>   <<<<<<<<<<
1584101..1584125
4..28
-12.2
pbpB
